Relations of Homo sapiens 5'-xanthylate(2-) in Recon X, through Pathway Commons
The pairs below are inferred automatically from reactions and complexes. Any citations are for those, not for the pair itself.

5'-xanthylate(2-) is produced from IMP(2-) [PMID 7903306, 16464785]; XTP [PMID 11278832].
5'-xanthylate(2-) is used to produce L-glutamate(1-) [PMID 7706277, 8089153]; adenosine 5'-monophosphate [PMID 6260205, 6698284, 7559506, 7706277, 8089153]; guanosine 5'-monophosphate(2-) [PMID 6260205, 6698284, 7559506, 7706277, 8089153]; xanthosine [PMID 15699053].
5'-xanthylate(2-) reacts with L-glutamine; ammonium [PMID 6260205, 6698284, 7559506, 7706277, 8089153].